Subunit: POGZ
Organism: Homo sapiens

Complexes listed under this subunit:
1. PSIP1, POGZ [PDB; PDB:2n3a]